Relations of Homo sapiens SP110 in Comparative Toxicogenomics Database, through Pathway Commons
Gene-to-gene relations here were derived automatically, often by joining two papers through a shared chemical. They need not mean that one gene acts on the other.

SP110 has its expression controlled by NOG [PMID 27188386].
SP110 is affected by 17beta-estradiol [PMID 19619570, 21185374]; 2,3,7,8-tetrachlorodibenzodioxine [PMID 19619570]; 5-aza-2'-deoxycytidine [PMID 21856257]; Aflatoxin B2 alpha [PMID 30157460]; Arsenic [PMID 25304211]; Arsenic Trioxide [PMID 15894607]; CH-223191 [PMID 29704546]; Delta(9)-tetrahydrocannabinol [PMID 29691375]; FR900359 [PMID 37730182]; S-(1,2-dichlorovinyl)-L-cysteine [PMID 35811015]; acrylamide [PMID 32763439]; all-trans-retinoic acid [PMID 15894607, 33167477]; benzo[a]pyrene [PMID 20064835, 21569818, 30157460]; bis(2-ethylhexyl) phthalate [PMID 31163220]; bisphenol A [PMID 31601247]; cadmium atom [PMID 35301059]; copper(II) sulfate [PMID 19549813]; cyclosporin A [PMID 22147139]; diuron [PMID 35967413]; dorsomorphin [PMID 27188386]; doxorubicin [PMID 29803840]; fulvestrant [PMID 31601247]; hydroquinone [PMID 31256213]; lipopolysaccharide [PMID 35811015]; methotrexate [PMID 24449571].
SP110 is affected by nickel atom [PMID 24768652, 25583101]; paracetamol [PMID 21420995, 33387578]; testosterone enanthate [PMID 17440010]; trichostatin A [PMID 24935251]; valproic acid [PMID 23179753, 26272509, 27188386, 28001369].